# BLASING_3H-NO3_DN

Organism: Arabidopsis thaliana
Source: PlantGSEA

Repressed-3h-NO3 (Table S 6 PubmedID:16299223)

The diurnal cycle strongly influences many plant metabolic and physiological processes. Arabidopsis thaliana rosettes were harvested six times during 12-h-light/12-h-dark treatments to investigate changes in gene expression using atH1 arrays. Diagnostic gene sets were identified from published or in-house expression profiles of the response to light, sugar, nitrogen, and water deficit in seedlings and 4 h of darkness or illumination at ambient or compensation point [CO2]. Many sugar-responsive genes showed large diurnal expression changes, whose timing matched that of the diurnal changes of sugars. A set of circadian-regulated genes also showed large diurnal changes in expression. Comparison of published results from a free-running cycle with the diurnal changes in Columbia-0 (Col-0) and the starchless phosphoglucomutase (pgm) mutant indicated that sugars modify the expression of up to half of the clock-regulated genes. Principle component analysis identified genes that make large contributions to diurnal changes and confirmed that sugar and circadian regulation are the major inputs in Col-0 but that sugars dominate the response in pgm. Most of the changes in pgm are triggered by low sugar levels during the night rather than high levels in the light, highlighting the importance of responses to low sugar in diurnal gene regulation. We identified a set of candiDate regulatory genes that show robust responses to alterations in sugar levels and change markedly during the diurnal cycle.

Genes (212):
AAT1, ABCA7, ACR6, AIG1, AILP1, ALN, AMT1;1, APL3, ASPGB1, AT1G03495, AT1G04330, AT1G10340, AT1G13990, AT1G15410, AT1G21245, AT1G21400, AT1G21520, AT1G21550, AT1G22160, AT1G34040, AT1G34060, AT1G35710, AT1G51805, AT1G52870, AT1G55760,
AT1G56710, AT1G63340, AT1G64590, AT1G66930, AT1G68620, AT1G76350, AT1G76960, AT1G80130, AT2G07696, AT2G12190, AT2G15830, AT2G17710, AT2G23840, AT2G25625, AT2G26750, AT2G29670, AT2G32140, AT2G40250, AT2G40460, AT2G41090, AT2G43500, AT2G46600, AT3G03870, AT3G04210, AT3G07720,
AT3G10320, AT3G13672, AT3G13950, AT3G19550, AT3G28540, AT3G47480, AT3G48640, AT3G50610, AT3G59580, AT3G63380, AT4G00670, AT4G12280, AT4G12290, AT4G16190, AT4G17670, AT4G17840, AT4G19430, AT4G22870, AT4G26120, AT4G26950, AT4G33040, AT4G33550, AT4G38560, AT5G02420, AT5G02580,
AT5G04120, AT5G10760, AT5G10770, AT5G11930, AT5G18130, AT5G22460, AT5G23240, AT5G24210, AT5G36130, AT5G39520, AT5G39670, AT5G44580, AT5G48370, AT5G53420, AT5G55050, AT5G58570, AT5G59050, AT5G59540, AT5G66815, AT5G67430, ATMG00490, atpA, atpF, atpH, ATSPS4F,
BCAT-2, CASP5, CAX3, CAX7, CBP60G, cemA, ChlAKR, CML41, CNGC11, CNGC3, COR413IM1, CORI3, CRK11, CRK37, CRK6, CRK7, CRK8, CSLG2, CYP716A1, CYP71B23, CYP89A5, CYP89A6, CYP89A9, DFR, DXPS1,
ELI3-1, ELI3-2, ELIP1, EXO70E2, FAMT, FAR4, FMO1, FRO8, GAMMA-VPE, GDH3, GLN1;4, GLYI7, GRX480, GSR 1, GSTF12, GSTU16, GSTU4, HAE, HB-12, HIR2, HKT1, ICL, LBO1, LDOX, LHT7,
LURP1, MC6, MGDC, MIPS1, MYB2, MYB90, NAC032, NAC036, NAP, NDA2, NdhS, NF-YA10, NF-YA7, NIT4, NOGC1, NRT2.5, NYE1, OPT1, OPT4, PAP1, PAP17, PES1, PNP-A, PPDK, psbC,
psbN, PUM8, RING1, RK1, RK2, RLP34, RLP40, RLP41, RLP42, RLP50, RLP53, RNS1, rpl16, RSH3, SAG13, SAL2, scpl28, SEH, SIP1, SPD1, STR18, SUFE2, SWEET10, SWEET14, TAT3,
THA1, TPPD, TPS04, UBC5, UF3GT, UGT75B1, UGT76D1, UMAMIT10, WAK1, WAK2, WAK3, WRKY70

Authors: Liming Lai and Xijin Ge
Collection: Literature
